PANoptosis (PW766978)

Organism: Homo sapiens
Category: Signaling

Summary
PANoptosis emerges as a major integrated cell-death response driven by excitotoxicity, inflammation, and mitochondrial dysfunction. During ischemia and reperfusion, excessive glutamate release overstimulates NMDA receptors, causing massive Ca²⁺ influx into neurons and mitochondrial overload. This leads to mitochondrial permeability transition pore opening, cytochrome c release, and ROS generation, priming the cell for apoptosis and amplifying inflammatory signaling. Meanwhile, damage-associated molecular patterns generated during stroke activate ZBP1, which in turn triggers assembly of the PANoptosome, a multiprotein platform containing ASC, Caspase-8, and the RIP1–RIP3 complex. Once active, the PANoptosome coordinates apoptosis (via Caspase-8 and Caspase-3), pyroptosis (via ASC-mediated Caspase-1 activation leading to Gasdermin-D pores and cytokine release), and necroptosis (via RIP1–RIP3–MLKL–mediated membrane rupture). In stroke, this convergence of mitochondrial injury, Ca²⁺ dysregulation, and innate immune activation makes PANoptosis a potent driver of neuronal loss and secondary inflammation, contributing to the worsening of tissue damage beyond the initial ischemic event.

Proteins
Caspase-1 (CASP1, P29466); Caspase-8 (CASP8, Q14790); Receptor-interacting serine/threonine-protein kinase 1 (RIPK1, Q13546); Receptor-interacting serine/threonine-protein kinase 3 (RIPK3, Q9Y572); Mitogen-activated protein kinase kinase kinase 7 (MAP3K7, O43318); Caspase-3 (CASP3, P42574); Interleukin-1 beta (IL1B, P01584); Mixed lineage kinase domain-like protein (MLKL, Q8NB16); Voltage-dependent anion-selective channel protein 1 (VDAC1, P21796); ADP/ATP translocase 1 (SLC25A4, P12235); Phosphate carrier protein, mitochondrial (SLC25A3, Q00325); Cytochrome c (CYCS, P99999); Calcium uniporter protein, mitochondrial (MCU, Q8NE86)

Genes in the diagram
VDAC3, PYCARD

Compounds and other labels in the diagram
Apoptosis; Calcium; Cell Death; Cytokine; Oxygen; Protein

References
PMID 39846000, PMID 37293623, PMID 41160218, PMID 40914912